Organism: Homo sapiens
Type: enzyme
Location: Cytoplasm; Nucleus envelope
General function: Involved in catalytic activity
Specific function: Oxidoreductase required for tumor suppression. NAPDH- bound form inhibits nuclear import by competing with nuclear import substrates for binding to a subset of nuclear transport receptors. May act as a redox sensor linked to transcription through regulation of nuclear import. Isoform 1 is a metastasis suppressor with proapoptotic as well as antiangiogenic properties. Isoform 2 has an antiapoptotic effect
Domains: Semialdhyde_dh (PF01118)

Associated metabolites
NADPH

Gene Ontology
Component: cell part; intracellular part; cytoplasm
Function: oxidoreductase activity; nad or nadh binding; oxidoreductase activity, acting on the aldehyde or oxo group of donors, nad or nadp as acceptor; oxidoreductase activity, acting on the aldehyde or oxo group of donors; binding; catalytic activity; nucleotide binding
Process: cellular amino acid metabolic process; cellular amino acid and derivative metabolic process; cellular metabolic process; metabolic process

References
PMID 14702039, PMID 15489334, PMID 16554811, PMID 9174052, PMID 9482853, PMID 10611237, PMID 10698937, PMID 11313954, PMID 14695192, PMID 15073177, PMID 15282309, PMID 15728189

Protein: Oxidoreductase HTATIP2 (gene HTATIP2, UniProt Q9BUP3, HMDBP08893, locus 11p15.1); also called 30 kDa HIV-1 TAT-interacting protein, HIV-1 TAT-interactive protein 2